Organism: Salmonella paratyphi B (strain ATCC BAA-1250 / SPB7)

Member: Fructose-1,6-bisphosphatase class 1, gene fbp (SPAB_05556), UniProt A9N548, EC 3.1.3.11
  beta-D-fructose 1,6-bisphosphate + H2O = beta-D-fructose 6-phosphate + phosphate [RHEA:11064]
  Cofactors: Mg(2+)
  Location: Cytoplasm
  Evidence for the pathway: by sequence model
Member: Phosphoenolpyruvate carboxykinase (ATP), gene pckA (SPAB_04356), UniProt A9MT72, EC 4.1.1.49
  oxaloacetate + ATP = phosphoenolpyruvate + ADP + CO2 [RHEA:18617]
  Cofactors: Mn(2+)
  Location: Cytoplasm
  Evidence for the pathway: by sequence model
Member: Glucose-6-phosphate isomerase, gene pgi (SPAB_05200), UniProt A9N1J6, EC 5.3.1.9
  alpha-D-glucose 6-phosphate = beta-D-fructose 6-phosphate [RHEA:11816]
  Location: Cytoplasm
  Function: Catalyzes the reversible isomerization of glucose-6-phosphate to fructose-6-phosphate.
  Evidence for the pathway: by sequence model
Member: Triosephosphate isomerase, gene tpiA (SPAB_05055), UniProt A9MZG8, EC 5.3.1.1
  D-glyceraldehyde 3-phosphate = dihydroxyacetone phosphate [RHEA:18585]
  Location: Cytoplasm
  Function: Involved in the gluconeogenesis. Catalyzes stereospecifically the conversion of dihydroxyacetone phosphate (DHAP) to D-glyceraldehyde-3-phosphate (G3P).
  Evidence for the pathway: by sequence model

Pathway: gluconeogenesis (carbohydrate biosynthesis) in Salmonella paratyphi B (strain ATCC BAA-1250 / SPB7).
